gellan degradation

Organisms with evidence: Bacillus sp. GL1
Source: MetaCyc
The source copy stores no step order; order and directions below are inferred from shared metabolites.

Reactions in order:
1. gellan => unsaturated gellan tetrasaccharide (EC 4.2.2.25; RXN-12269)
   enzyme: gellan lyase [Bacillus sp. GL1], encoded by AB006853 (O82833)
2. unsaturated gellan tetrasaccharide + H2O => 4-deoxy-L-threo-hex-4-enopyranuronate + β-D-Glcp-(1→4)-α-L-Rhap-(1→3)-D-Glcp (EC 3.2.1.179; RXN-12270)
   enzyme: gellan tetrasaccharide unsaturated glucuronyl hydrolase [Bacillus sp. GL1], encoded by ugl (Q9RC92)

Genes (2): AB006853, ugl

Identifier: PWY-6827
Pathway class: Polysaccharide Degradation
Expected taxonomic range: Bacteria
